Pathway: N(7)-methylguanine-tRNA biosynthesis
Organism: Streptococcus mutans serotype c (strain ATCC 700610 / UA159)

Class: tRNA modification

Member: tRNA (guanine-N(7)-)-methyltransferase, gene trmB (SMU_416), UniProt Q8DVQ4, EC 2.1.1.33
  guanosine(46) in tRNA + S-adenosyl-L-methionine = N(7)-methylguanosine(46) in tRNA + S-adenosyl-L-homocysteine [RHEA:42708]
  Evidence for the pathway: by sequence model
